Cocaine
Papio, Comparative Toxicogenomics Database, MeSH D003042

Interactions in context:
- [Vigabatrin results in decreased activity of ABAT protein] inhibits the reaction [Cocaine results in increased abundance of Dopamine] (PMID 9723781)

Effects on cell and tissue processes:
- Cocaine results in increased regulation of blood pressure, in Cardiovascular System (PMID 10758979)
- Cocaine results in increased vasoconstriction, in Coronary Vessels (PMID 10758979)
